TRNA-queuosine biosynthesis in Thermosipho africanus (strain TCF52B)

Class: tRNA modification

Member: S-adenosylmethionine:tRNA ribosyltransferase-isomerase, gene queA (THA_278), UniProt B7IFB4, EC 2.4.99.17
  7-aminomethyl-7-carbaguanosine(34) in tRNA + S-adenosyl-L-methionine = epoxyqueuosine(34) in tRNA + adenine + L-methionine + 2 H(+) [RHEA:32155]
  Location: Cytoplasm
  Function: Transfers and isomerizes the ribose moiety from AdoMet to the 7-aminomethyl group of 7-deazaguanine (preQ1-tRNA) to give epoxyqueuosine (oQ-tRNA).
  Evidence for the pathway: by sequence model
Member: Queuine tRNA-ribosyltransferase, gene tgt (THA_1733), UniProt B7IDU1, EC 2.4.2.29
  7-aminomethyl-7-carbaguanine + guanosine(34) in tRNA = 7-aminomethyl-7-carbaguanosine(34) in tRNA + guanine [RHEA:24104]
  Cofactors: Zn(2+)
  Evidence for the pathway: by sequence model
